Target: PDHA1
Organism: Homo sapiens
Identifier: P08559
Protein name: Pyruvate dehydrogenase E1 component subunit alpha, somatic form, mitochondrial

Regulation collected from pathway and interaction resources:
PDK1 ([Pyruvate dehydrogenase (acetyl-transferring)] kinase isozyme 1, mitochondrial) inhibits PDHA1 [HINT, HPRD, HPRD-phos, KEGG, PhosphoPoint, PhosphoSite, SIGNOR, iPTMnet, phosphoELM; PMID 22195962, 24486017, 7782287, 11485553, 11486000, 12676647, 15302935, 18088087, 18212344, 18691976, 18767875, 19415658, 20058876, 20068231, 20166139, 16436377, 17081983, 17474719, 7273851, 82003483]
PDK4 ([Pyruvate dehydrogenase (acetyl-transferring)] kinase isozyme 4, mitochondrial) inhibits PDHA1 [HPRD, HPRD-phos, PhosphoPoint, PhosphoSite, SIGNOR, dbPTM, iPTMnet, phosphoELM; PMID 11485553, 11486000, 12676647, 18212344, 18691976, 18767875, 19415658, 20166139, 15302935, 16436377, 17081983, 17474719, 7273851, 82003483, 7782287, 17487921, 18088087, 18220336, 19081061, 19690332]
PDK3 ([Pyruvate dehydrogenase (acetyl-transferring)] kinase isozyme 3, mitochondrial) inhibits PDHA1 [HPRD, HPRD-phos, PhosphoNetworks, PhosphoPoint, PhosphoSite, SIGNOR, iPTMnet, phosphoELM; PMID 11485553, 11486000, 12676647, 15302935, 18088087, 18212344, 18691976, 18767875, 19415658, 20058876, 20068231, 20166139, 16436377, 17081983, 17474719, 7273851, 82003483]
PDPK1 (3-phosphoinositide-dependent protein kinase 1) acts on PDHA1 [PhosphoSite, REACH, Sparser, iPTMnet; PMID 11485553, 11486000, 12676647, 15302935, 16436377, 17081983, 82003483, 28122247, 28617852, 29339519, 30697423, 31040213, 32560271, 32993545, 23376776, 32105074]
PDK2 ([Pyruvate dehydrogenase (acetyl-transferring)] kinase isozyme 2, mitochondrial) inhibits PDHA1 [HPRD, HPRD-phos, KEGG, PhosphoPoint, PhosphoSite, SIGNOR, iPTMnet, phosphoELM; PMID 11485553, 11486000, 12676647, 18212344, 18691976, 18767875, 19415658, 20166139, 15302935, 16436377, 17081983, 17474719, 7273851, 82003483, 7782287]
PDP1 ([Pyruvate dehydrogenase [acetyl-transferring]]-phosphatase 1, mitochondrial) activates PDHA1 [DEPOD, HINT, HPRD, SIGNOR; PMID 14644048, 16436377, 16545080, 7782287, 24486017, 20208177]
PDP2 ([Pyruvate dehydrogenase [acetyl-transferring]]-phosphatase 2, mitochondrial) activates PDHA1 [DEPOD, SIGNOR; PMID 14644048, 16436377, 20208177]
PRKAA1 (5'-AMP-activated protein kinase catalytic subunit alpha-1) activates PDHA1 [PhosphoSite, SIGNOR; PMID 21680880, 33022274]
PRKAB1 (5'-AMP-activated protein kinase subunit beta-1) acts on PDHA1 [PhosphoSite, SPIKE; PMID 17145710, 17353931]
PRKCA (Protein kinase C alpha type) acts on PDHA1 [PhosphoSite; PMID 8702975, 9855018]
ACAT1 (Acetyl-CoA acetyltransferase, mitochondrial) inhibits PDHA1 [SIGNOR; PMID 34289383]
PRKAA1+PRKAA2+PRKAB1+PRKAB2+PRKAG1+PRKAG2+PRKAG3 complex activates PDHA1 [SIGNOR; PMID 33022274]
PRKAA2 (5'-AMP-activated protein kinase catalytic subunit alpha-2) activates PDHA1 [PhosphoSite, SIGNOR; PMID 33022274]
SIRT3 (NAD-dependent protein deacetylase sirtuin-3, mitochondrial) inhibits PDHA1 [SIGNOR; PMID 25152236]
SRC (Proto-oncogene tyrosine-protein kinase Src) inhibits PDHA1 [PhosphoSite, REACH, SIGNOR, Sparser; PMID 26848621]
Signalling regulators without a cited paper, each acts on PDHA1: ABL1, FGFR1, FLT3, JAK2, PRKAG2 [PhosphoSite]
FOS (Protein c-Fos) induces transcription of PDHA1 [PAZAR, RegNetwork, TRED, TRRUST, DoRothEA confidence A; PMID 8476854]
JUN (Transcription factor Jun) induces transcription of PDHA1 [RegNetwork, TRED, TRRUST, DoRothEA confidence A; PMID 8476854]
MYC (Myc proto-oncogene protein) induces transcription of PDHA1 [DoRothEA-A, HTRI, HTRIdb, RegNetwork, TRED, DoRothEA confidence A; PMID 12695333]
SP1 (Transcription factor Sp1) induces transcription of PDHA1 [RegNetwork, TRED, TRRUST, DoRothEA confidence A; PMID 8476854]
Transcription factors without a cited paper, each regulates transcription of PDHA1: PPARA [ARACNe-GTEx, HOCOMOCO, RegNetwork, TRED, DoRothEA confidence B]; PPARG [HOCOMOCO, RegNetwork, TRED, DoRothEA confidence C]
Dephosphorylation at Ser232 by PDP1 [DEPOD, SIGNOR; PMID 14644048, 16436377, 16545080, 7782287]; PDP2 [DEPOD; PMID 14644048, 16436377]
Phosphorylation at Ser232 by PDK1 [HPRD, KEA, PhosphoSite, SIGNOR; PMID 15302935, 18088087, 18212344, 18691976, 18767875, 19415658, 20058876, 20068231, 20166139, 11486000, 12676647, 17081983, 82003483, 11485553, 7782287]; PDK3 [HPRD, KEA, SIGNOR; PMID 15302935, 18088087, 18212344, 18691976, 18767875, 19415658, 20058876, 20068231, 20166139, 11486000, 12676647, 17081983, 82003483, 11485553]; PDK4 [PhosphoSite, SIGNOR, dbPTM; PMID 11485553, 15302935, 17081983, 18088087, 18220336, 18691976, 19081061]; PDPK1 [KEA, PhosphoSite, Sparser; PMID 11486000, 12676647, 15302935, 17081983, 82003483, 32105074]; PDK2 [PhosphoSite, SIGNOR; PMID 11485553, 7782287]; PDP1 [SIGNOR; PMID 7782287]
Phosphorylation at Ser270 by PDK1 [HPRD, PhosphoSite, phosphoELM]; PDK2 [HPRD, PhosphoSite, phosphoELM]; PDK3 [HPRD, PhosphoSite, phosphoELM]
Phosphorylation at Tyr289 by SRC [PhosphoSite, REACH, SIGNOR, Sparser; PMID 26848621]
Dephosphorylation at Ser293 by PDP1 [DEPOD, SIGNOR; PMID 14644048, 16436377, 16545080, 7782287]; PDP2 [DEPOD; PMID 14644048, 16436377]
Phosphorylation at Ser293 by PDK4 [HPRD, KEA, PhosphoSite, SIGNOR, dbPTM, phosphoELM; PMID 11485553, 11486000, 12676647, 18212344, 18691976, 18767875, 19415658, 20166139, 15302935, 16436377, 17081983, 17474719, 7273851, 82003483, 7782287, 17487921, 18088087, 18220336, 19081061, 19690332]; PDK2 [HPRD, KEA, PhosphoSite, SIGNOR, phosphoELM; PMID 11485553, 11486000, 12676647, 18212344, 18691976, 18767875, 19415658, 20166139, 15302935, 16436377, 17081983, 17474719, 7273851, 82003483, 7782287]; PDK1 [HPRD, KEA, PhosphoSite, SIGNOR, phosphoELM; PMID 11485553, 11486000, 12676647, 18212344, 18691976, 18767875, 19415658, 20166139, 15302935, 16436377, 17081983, 17474719, 7273851, 82003483]; PDK3 [HPRD, KEA, PhosphoNetworks, PhosphoSite, SIGNOR, phosphoELM; PMID 11485553, 11486000, 12676647, 18212344, 18691976, 18767875, 19415658, 20166139, 15302935, 16436377, 17081983, 17474719, 7273851, 82003483]; PDPK1 [KEA, PhosphoSite, REACH, Sparser; PMID 11485553, 11486000, 12676647, 15302935, 16436377, 17081983, 82003483, 23376776, 32105074]; PDP1 [SIGNOR; PMID 7782287]
Phosphorylation at Ser295 by PRKAA2 [PhosphoSite, SIGNOR; PMID 33022274]; PRKAA1 [PhosphoSite, SIGNOR; PMID 33022274]; PRKAG2 [PhosphoSite, SIGNOR; PMID 33022274]; PRKAG1 [PhosphoSite, SIGNOR; PMID 33022274]; PRKAG3 [PhosphoSite, SIGNOR; PMID 33022274]; PRKAB1 [PhosphoSite, SIGNOR; PMID 33022274]; PRKAB2 [PhosphoSite, SIGNOR; PMID 33022274]
Dephosphorylation at Ser300 by PDP1 [DEPOD, SIGNOR; PMID 14644048, 16436377, 16545080, 7782287]; PDP2 [DEPOD; PMID 14644048, 16436377]
Phosphorylation at Ser300 by PDK4 [HPRD, KEA, PhosphoSite, SIGNOR, dbPTM, phosphoELM; PMID 11485553, 11486000, 12676647, 18212344, 18691976, 19415658, 20166139, 15302935, 16436377, 17081983, 7273851, 82003483, 17474719, 7782287, 18220336, 19081061, 19690332]; PDK2 [HPRD, KEA, PhosphoSite, SIGNOR, phosphoELM; PMID 11485553, 11486000, 12676647, 18212344, 18691976, 19415658, 20166139, 15302935, 16436377, 17081983, 7273851, 82003483, 17474719, 7782287]; PDK1 [HPRD, KEA, PhosphoSite, SIGNOR, phosphoELM; PMID 11485553, 11486000, 12676647, 18212344, 18691976, 19415658, 20166139, 15302935, 16436377, 17081983, 7273851, 82003483]; PDPK1 [KEA, PhosphoSite, Sparser; PMID 11485553, 11486000, 12676647, 15302935, 16436377, 17081983, 82003483, 32105074]; PDK3 [KEA, PhosphoNetworks, PhosphoSite, SIGNOR, phosphoELM; PMID 11486000, 15302935, 16436377, 17081983, 7273851]; PDP1 [SIGNOR; PMID 7782287]
Phosphorylation at Tyr301 by PRKCA [KEA; PMID 8702975, 9855018]; ABL1 [PhosphoSite]; JAK2 [PhosphoSite]; FGFR1 [PhosphoSite]; FLT3 [PhosphoSite]
Phosphorylation at Ser314 by PRKAA2 [PhosphoSite, SIGNOR; PMID 33022274]; PRKAA1 [PhosphoSite, SIGNOR; PMID 33022274]; PRKAG2 [PhosphoSite, SIGNOR; PMID 33022274]; PRKAG1 [PhosphoSite, SIGNOR; PMID 33022274]; PRKAG3 [PhosphoSite, SIGNOR; PMID 33022274]; PRKAB1 [PhosphoSite, SIGNOR; PMID 33022274]; PRKAB2 [PhosphoSite, SIGNOR; PMID 33022274]
Deacetylation at Lys321 by SIRT3 [SIGNOR; PMID 25152236]
Phosphorylation at Ser331 by PDK1 [HPRD, PhosphoSite, phosphoELM]; PDK2 [HPRD, PhosphoSite, phosphoELM]; PDK3 [HPRD, PhosphoSite, phosphoELM]; PDK4 [HPRD, PhosphoSite, phosphoELM]
Phosphorylation at Ser338 by PDK1 [HPRD, PhosphoSite, phosphoELM]; PDK2 [HPRD, PhosphoSite, phosphoELM]; PDK3 [HPRD, PhosphoSite, phosphoELM]; PDK4 [HPRD, PhosphoSite, phosphoELM]
Binding partners, no direction known: DLAT [HPRD, SPIKE; PMID 14638692, 16189514]; EIF6 [HPRD, SPIKE; PMID 16169070]; PDHA1 [HINT, HPRD; PMID 12651851, 17474719, 19081061, 2377599, 29970614]; PDHB [DIP, HINT, HPRD, IntAct, Lit-BM-17, SPIKE, Wang; PMID 19081061, 12651851, 17474719, 29970614, 33961781, 7864652, 26186194, 16189514]

Intercellular roles and location: intracellular